PGE2 signaling pathways
Increase of circulating IGFBP-4 following genotoxic stress and its implication for senescence. Nicola Alessio, et al. eLife. 2020;9:e54523. PMC7136022, F4

Panel a - PGE2 can bind the EP2 receptor. This stimulates Gαs, which activates adenylyl cyclase (AC), which produces cyclic AMP (cAMP). This nucleotide induces protein kinase A (PKA) activation. The PGE2 binding to the EP2 receptor determines the release of Gβγ subunits, which stimulate AKT through phosphatidylinositol 3-kinase (PI3K). EP2 can also promote the activation of the RAS-RAF-MEK pathway through the SRC protein. In the cartoon are depicted the drugs and inhibitors of some key factors belonging to the PGE2 signaling pathways. siEP2: siRNA against EP2 mRNA; siGαs: siRNA against Gαs; PP1: SRC specific inhibitor; LY294002 (LY): PI3K inhibitor; bisindolylmaleimide IX (BSD): PKA inhibitor; U0126 (U0): MEK1/2 specific inhibitor. COX2: cyclooxygenase 2; PXB: parecoxib. Panel b – The IGFBP-4 release following EP2 or Gαs silencing. The picture shows the IGFBP-4 levels in the MSC-conditioned medium 48 hr following H2O2 treatment in the presence of either siRNA against EP2 (siEP2) or against Gαs (siGαs). Control siRNAs were indicated as siCTRL. Membrane staining with Ponceau S acid red was used loading control (LC). The graph shows the densitometric analysis of the IGFBP-4 level. The data are expressed in arbitrary units. The statistical difference (p<0.001) between untreated cells (first column) with sample treated with H2O2 (second column) is indicated with *** symbol. Statistical differences (p<0.001) among H2O2 treated cells (second column) with those treated with different siRNAs (third, fourth, fifth column) are indicated with ### symbol. Panel c – The picture shows the IGFBP-4 levels in MSC conditioned medium 48 hr following H2O2 treatment in presence of either Bisindolylmaleimide IX (BSD) (PKA ⊥), or LY294002 (LY) (PI3K ⊥), or PP1 (SRC ⊥) or U0126 (U0) (MEK1/2 ⊥). Membrane staining with Ponceau S acid red was used loading control (LC). The graph shows the densitometric analysis of the IGFBP-4 level. The data are expressed in arbitrary units. The statistical difference (p<0.001) between untreated cells (first column) with sample treated with H2O2 (second column) is indicated with *** symbol. The statistical differences (p<0.001) among H2O2 treated cells (second column) with those treated with different drugs (from third to sixth column) are indicated with ### symbol.

Possible Homo sapiens genes, matched automatically to the figure's text: MT-CO2, SRC, GSK3B
